# HxlR - Lactobacillaceae

Organism: Lactobacillaceae
Source: RegPrecise 3
Regulator type: Transcription factor
Regulation mode: repressor
Genomes: Oenococcus oeni PSU-1 (6 genes); Lactobacillus brevis ATCC 367 (7 genes)
Most common sites: TGGGTAAACGATTTCCTA, TAGGTAAGCGTTTACCCA, TAGGTTAACGTTTTCCCA, TAGGAAAACGTTTACCAT

Regulated gene orthologs, most conserved first:
- LVIS_0438 (Conserved hypothetical protein): 2 of 2 genomes (OEOE_0127, LVIS_0438)
- usp (Predicted sugar phosphate isomerase/epimerase): 2 of 2 genomes (OEOE_0128, LVIS_0439)
- LVIS_0440 (Predicted permease): 2 of 2 genomes (OEOE_0129, LVIS_0440)
- kdgK (2-dehydro-3-deoxygluconokinase (EC 2.7.1.45)): 2 of 2 genomes (OEOE_0130, LVIS_0441)
- hxlA (3-hexulose-6-phosphate synthase): 2 of 2 genomes (OEOE_0131, LVIS_0442)
- hxlB (6-phospho-3-hexuloisomerase): 2 of 2 genomes (OEOE_0132, LVIS_0443)
- hxlR (Predicted hexulose metabolism transcriptional regulator HxlR, LacI family): 1 of 2 genomes (LVIS_0444)

Biological process: Hexulose metabolism
Regulator family: LacI
